L-seryl-[myosin light chain] (cpd42496) in ModelSEED biochemistry

Formed in:
- H2O + O-phospho-L-seryl-[myosin light chain] <=> Phosphate + L-seryl-[myosin light chain] (rxn48791)
Consumed in:
- ATP + L-seryl-[myosin light chain] <=> ADP + H+ + O-phospho-L-seryl-[myosin light chain] (rxn49448)